Organism: Synechococcus sp. (strain CC9902)

Sub-pathway: N-acetyl-alpha-D-glucosamine 1-phosphate from alpha-D-glucosamine 6-phosphate (route II)
Step 2 of 2: Bifunctional protein GlmU, gene glmU (Syncc9902_1328), UniProt Q3AVF3, EC 2.7.7.23, 2.3.1.157
  alpha-D-glucosamine 1-phosphate + acetyl-CoA = N-acetyl-alpha-D-glucosamine 1-phosphate + CoA + H(+) [RHEA:13725]
  N-acetyl-alpha-D-glucosamine 1-phosphate + UTP + H(+) = UDP-N-acetyl-alpha-D-glucosamine + diphosphate [RHEA:13509]
  Cofactors: Mg(2+)
  Location: Cytoplasm
  Function: Catalyzes the last two sequential reactions in the de novo biosynthetic pathway for UDP-N-acetylglucosamine (UDP-GlcNAc). The C-terminal domain catalyzes the transfer of acetyl group from acetyl coenzyme A to glucosamine-1-phosphate (GlcN-1-P) to produce N-acetylglucosamine-1-phosphate (GlcNAc-1-P), which is converted into UDP-GlcNAc by the transfer of uridine 5-monophosphate (from uridine 5-triphosphate), a reaction catalyzed by the N-terminal domain.
  Evidence for the pathway: by sequence model

Sub-pathway: UDP-N-acetyl-alpha-D-glucosamine from N-acetyl-alpha-D-glucosamine 1-phosphate
Step 1 of 1: Bifunctional protein GlmU, gene glmU (Syncc9902_1328), UniProt Q3AVF3, EC 2.7.7.23, 2.3.1.157
  alpha-D-glucosamine 1-phosphate + acetyl-CoA = N-acetyl-alpha-D-glucosamine 1-phosphate + CoA + H(+) [RHEA:13725]
  N-acetyl-alpha-D-glucosamine 1-phosphate + UTP + H(+) = UDP-N-acetyl-alpha-D-glucosamine + diphosphate [RHEA:13509]
  Cofactors: Mg(2+)
  Location: Cytoplasm
  Evidence for the pathway: by sequence model

Pathway: UDP-N-acetyl-alpha-D-glucosamine biosynthesis (nucleotide-sugar biosynthesis) in Synechococcus sp. (strain CC9902).
